A pathway in Danio rerio.

Steps of the pathway (the order is not curated; it follows the arrows of the diagram):
1. shc (shcbp1) -> sos1
2. sos1 -> hRas (hrasa)
3. grb2 (grb2b) -> shc (shcbp1)
4. Rap1a (rap1aa) -> braf
5. kRASa (zgc:55558) -> braf
6. kRASa (zgc:55558) -> aRAF# (raf1a)
7. kRASa (zgc:55558) -> nr2f5
8. kRASa (zgc:55558) -> MAP3K8 / TPL-2 / Cot#
9. raf1b -> map2k1 / MEK1
10. (mkp3 / dusp6, mkp2 / dusp4, mkp4 / dusp9*, mkp1 / dusp1, PAC1 / dusp2) -| (mapk1 / ERK2, mapk3 / ERK1)
11. (mapk1 / ERK2, mapk3 / ERK1) -> (mapkapk5, gaip*, mapkapk2 (mapkapk2a), cryab (cryaba), ER alpha (esr1), th, PHAS1*, MBP (mbpa), AP-1 (jun), cebpb, hsf1, stat5a*)
12. (mapk1 / ERK2, mapk3 / ERK1) -> (map2k1 / MEK1, map2k2 / MEK2 (map2k2a)) (dashed line)
13. (mapk1 / ERK2, mapk3 / ERK1) -> (rps6ka1 / RSK1*, rps6kal / RSK1, rps6ka3 / RSK2 (rps6ka3a))
14. (mapk1 / ERK2, mapk3 / ERK1) -> RPS6KA4 / MSK2*
15. (mapk1 / ERK2, mapk3 / ERK1) -> RPS6KA5 / MSK1
16. (mapk1 / ERK2, mapk3 / ERK1) -> cPLA2 (pla2g4aa)
17. (mapk1 / ERK2, mapk3 / ERK1) -> mknk1 / MNK1*
18. (mapk1 / ERK2, mapk3 / ERK1) -> mknk2 / MNK2 (mknk2b)
19. (map2k1 / MEK1, map2k2 / MEK2 (map2k2a)) -> (mapk1 / ERK2, mapk3 / ERK1)
20. (rps6ka1 / RSK1*, rps6kal / RSK1, rps6ka3 / RSK2 (rps6ka3a)) -> eEf2K
21. (rps6ka1 / RSK1*, rps6kal / RSK1, rps6ka3 / RSK2 (rps6ka3a)) -| bad (badb)
22. mknk1 / MNK1* -> (eif4e1a (eif4ea), eif4e1b)
23. mknk2 / MNK2 (mknk2b) -> (eif4e1a (eif4ea), eif4e1b)
24. (RPS6KA5 / MSK1, RPS6KA4 / MSK2*) -> atf1
25. (RPS6KA5 / MSK1, RPS6KA4 / MSK2*) -> eif4ebp1*
26. (RPS6KA5 / MSK1, RPS6KA4 / MSK2*) -> creb1 (creb1a)
27. (cmycb, mych, mycl1b (myclb), cmyca, mycn, mycl1a (mycla)) -> max
28. max -> (cmycb, mych, mycl1b (myclb), cmyca, mycn, mycl1a (mycla))

Also drawn, without a connecting line: fgf10b; fgf18a; fgf1 (fgf1a); fgf18l# (fgf18b); fgf11# (fgf11a); fgf2; fgf19#; fgf12# (fgf12a); fgf3; fgf20a#; fgf13 (fgf13a); fgf4; fgf20b#; fgf13l (fgf13b); fgf5; fgf21*; fgf14; fgf6 (fgf6a); fgf22; fgf16; fgf7; tgfb1 (tgfb1a); fgf23; fgf17a (fgf8b); hgfa; igf (igf1); vegfaa; fgf8 (fgf8a); tgfb2; fgf24; fgf10 (fgf10a); fgf17b; egf; hgf2# (hgfb); igf2 (igf2a); ngf1b# (nr4a2b); vegfc; pdgfa (pdgfaa); tgfb3; fgfr1 (fgfr1a); fgfr2; pdgfra; igf1ra; egfra; fgfr3; ngfr# (nradd); kdr; pdgfrb1#; igf1rb; tgfbr2 (tgfbr2b); her1; met / hgfr; fgfr4; ngfra#; fgfr1op2; pdgfrb2#; igf2r#; fgfrl1a; fgfrl1b; sos2*; sh3gl2 (sh3gl2a); sh3gl3 (sh3gl3b); map4k2; sh3glb1 (sh3glb1b); nRAS; map4k5; sh3glb2 (sh3glb2a); rras2; sh3glb2 (sh3glb2b); map3k5 / ask1#; map3k7 / tak1; mos; aRAFl; map3k4 / Mekk4#; map2k4a; MEKK 4# (map3k4); map2k6; mapk6 / ERK3#; mapk2k2 (map2k1); mapk4 / ERK4; mapk7 /ERK5#; PTP1b (ptpn1); mapk15 / ERK7; il17rd; mapk8b; spry2; mapk9 / JNK2*; spry4; mapk10 / JNK3*; mapk14a / p38a; mapk14b / p38b; mapk11 / p38beta*; mapk13 / p38delta*; srf (srfa); usf2 (usf1l); ntl (tbxta); ERM (etv5b); jun; pea (etv4); Elk1*; fos (fosab); atf2l; junb (junba); elk3; atf3; junbl (junbb); elk4 / sap1; atf4 (atf4a); atf7a; atf7b

Gene products (147): tgfb2, fosab, atf7b, atf1, fgf17, mapk8b, mycb, igf2a, mapkapk5, map3k5, sos2, mapk6, tgfb3, rap1aa, raf1a, dusp6, fgf21, sh3glb1b, grb2b, fgfr4, mych, fgf5, pdgfrb, sh3glb2a, spry4, hgfa, tbxta, fgf14, mapk7, nr2f5, mapkapk2a, myclb, etv4, cryaba, spry2, atf4a, vegfc, dusp4, pla2g4aa, mapk1, map3k8, fgf10b, mapk4, fgfrl1b, tgfbr2b, srfa, pdgfrb1, her1, rps6ka1, fgf8b, myca, max, esr1, th, egf, usf1l, sh3gl3b, mycn, atf3, shcbp1, sos1, jun, dusp1, tgfb1a, fgf2, fgf1a, pdgfaa, fgf8a, mbpa, ptpn1, mknk2b, atf2, rras2, fgf12a, fgf4, elk4, raf1b, fgf7, il17rd, map2k4a, mapk14b, pdgfra, elk3, fgf13a, fgfr2, mapk3, map3k7, rps6kal, hrasa, etv5b, hgfb, fgf19, fgf20b, mapk14a, sh3gl2a, igf1, creb1a, kdr, fgf20a, eif4ea, vegfaa, cebpb, nr4a2b, eef2k, zgc:55558, junbb, araf, fgf18b, sh3glb2b, atf7a, fgfrl1a, mos, badb, map4k2, nradd, fgf10a, fgf24, hsf1, igf1rb, fgfr1op2, map2k1, rps6ka3a, fgf16, mapk15, igf1ra, fgfr1a, map3k4, map2k6, eif4e1b, map2k2a, igf2r, fgf6a, fgfr3, mycla, egfra, fgf11a, ngfra, junba, fgf13b, fgf23, map4k5, dusp2, fgf22, nras, braf, fgf3, fgf18a

Pathway name: ERK1-ERK2 MAPK cascade
Danio rerio pathway, WikiPathways WP402
Classified as: the extracellular signal-regulated Raf/Mek/Erk signaling pathway

The MAPK signaling proteins are involved in many eukaryotic cellular processes and signaling networks. The upstream activation pathways for ERK1 and ERK2 are highly similar, and also many of their known downstream targets are common; however these genes exhibit different knockdown phenotypes and there are diverse roles for these kinases during embryogenesis. For ERK1 specific genes are involved in dorsal-ventral patterning and subsequent embryonic cell migration. For ERK2, several genes are involved in cell-migration, mesendoderm differentiation and patterning.

* = is not present in GenMAPP gene database

# not represented in Agilent zebrafish 22K oligo set

Diagram labels: MAPKKKKs; MAPKKKs; MAPKKs; phosphorylated by ERK1/2; MAPKs; inhibitors; responsive genes; transcription; factors
References:
- Krens SF et al. (2008) ERK1 and ERK2 MAPK are key regulators of distinct gene sets in zebrafish embryogenesis. BMC Genomics. PMID 18442396
- Krens SF et al. (2006) Characterization and expression patterns of the MAPK family in zebrafish. Gene Expr Patterns. PMID 16774848